# Geniposidic acid
KEGG compound C11673

[Properties]
Formula: C16H22O10
Exact mass: 374.1213
Mol weight: 374.34

[Reactions]
10-Deoxygeniposidic acid <=> Geniposidic acid (R05899)
Geniposidic acid <=> Asperuloside (R05900)

[Pathways]
Monoterpenoid biosynthesis (map00902)
Biosynthesis of secondary metabolites (map01110)

[Classification]
Lipids > PR  Prenol lipids > PR01 Isoprenoids > PR0102 C10 isoprenoids (monoterpenes) > PR010207 Iridoid, 10-alkyliridoid and secoiridoid monoterpenoids
Phytochemical compounds > Terpenoids > Monoterpenoids (C10) > Iridoids
Glycosides > O-glycosides > Iridoid glycosides

[Cross-references]
CAS: 27741-01-1
PubChem: 13838
ChEBI: 5301
LIPIDMAPS: LMPR0102070043
KNApSAcK: C00010564
NIKKAJI: J17.202B
